Comparison of the mevalonate biosynthetic pathways in insects and vertebrates
Calcitox-aging counterbalanced by endogenous farnesol-like sesquiterpenoids: An undervalued evolutionarily ancient key signaling pathway. Arnold De Loof. Commun Integr Biol. 2017;10(4):e1341024. PMC5595427, F7

Comparison of the mevalonate biosynthetic pathways in insects and vertebrates. Modified after. Insects do not have the gene coding for squalene synthase. As a result, they cannot synthesize cholesterol by themselves. Some chemical structures of endogenous sesquiterpenoids, retinoic acid and the SERCA-pump blocker thapsigargin (which is also a sesquiterpenoid) are also represented.

Text mining of the figure suggests these Homo sapiens genes: BCR, PTPN5
